MNXR94744: 2-Acyl-sn-glycero-3-phosphatidate (n-C14:0) transporter via facilitated diffusion (periplasm)

Reaction: 2-tetradecanoyl-sn-glycerol 3-phosphate (MNXM5491) [side 1] = 2-tetradecanoyl-sn-glycerol 3-phosphate (MNXM5491) [side 2]
Mass and charge balanced. Transport between compartments.
Compounds:
- 2-tetradecanoyl-sn-glycerol 3-phosphate (MNXM5491; biggM:2tdecg3p)

The same reaction in each source database:
- BiGG 2AGPA140tipp (2-Acyl-sn-glycero-3-phosphatidate (n-C14:0) transporter via facilitated diffusion (periplasm)): 2-tetradecanoyl-sn-glycerol 3-phosphate [cytosol] = 2-tetradecanoyl-sn-glycerol 3-phosphate [periplasm]
- ModelSEED rxn07933 (2-Acyl-sn-glycero-3-phosphatidate (n-C14:0) transporter via facilitated diffusion (periplasm); 2-Acyl-sn-glycero-3-phosphatidate (n-C14:0) transporter via facilitated diffusion; 2AGPA140tipp): 2-tetradecanoyl-sn-glycerol 3-phosphate [outside] = 2-tetradecanoyl-sn-glycerol 3-phosphate [inside]
